TGM1
Type: protein
Organism: Homo sapiens
Identifier: P22735
Protein name: Protein-glutamine gamma-glutamyltransferase K

Curated causal relations that act on it:
HOXA7 (Homeobox protein Hox-A7) represses the expression of TGM1 by transcriptional regulation (indirect).
  Evidence (PMID 11435435; Homo sapiens, keratinocyte): Antisense HOXA7 expression activated transglutaminase 1, involucrin, and keratin 10 message and protein levels, demonstrating that endogenous HOXA7 down-regulates multiple differentiation-specific keratinocyte genes.